RHEA:48168: N-acetyl-alpha-neuraminyl-(2->8)-N-acetyl-alpha-neuraminyl-(2->3)-beta-D-galactosyl-(1->4)-beta-D-glucosyl-(1<->1)-N-(octadecanoyl)-sphing-4-enine + H2O = N-acetyl-alpha-neuraminyl-(2->3)-beta-D-galactosyl-(1->4)-beta-D-glucosyl-(1<->1)-N-(octadecanoyl)-sphing-4-enine + N-acetylneuraminate

Participants:
- N-acetyl-alpha-neuraminyl-(2->8)-N-acetyl-alpha-neuraminyl-(2->3)-beta-D-galactosyl-(1->4)-beta-D-glucosyl-(1<->1)-N-(octadecanoyl)-sphing-4-enine [α-Neu5Ac-(2→8)-α-Neu5Ac-(2→3)-β-Gal-(1→4)-β-Glc-(1↔1')-Cer(d18:1/18:0)(2−)]: CHEBI:88234; formula C70H123N3O29, charge -2; SMILES CCCCCCCCCCCCC/C=C/[C@@H](O)[C@H](CO[C@@H]1O[C@H](CO)[C@@H](O[C@@H]2O[C@H](CO)[C@H](O)[C@H](O[C@]3(C(=O)[O-])C[C@H](O)[C@@H](NC(C)=O)[C@H]([C@H](O)[C@@H](CO)O[C@]4(C(=O)[O-])C[C@H](O)[C@@H](NC(C)=O)[C@H]([C@H](O)[C@H](O)CO)O4)O3)[C@H]2O)[C@H](O)[C@H]1O)NC(=O)CCCCCCCCCCCCCCCCC
- H2O [water]: CHEBI:15377; formula H2O, charge 0; SMILES O
- N-acetyl-alpha-neuraminyl-(2->3)-beta-D-galactosyl-(1->4)-beta-D-glucosyl-(1<->1)-N-(octadecanoyl)-sphing-4-enine [α-Neu5Ac-(2→3)-β-Gal-(1→4)-β-Glc-(1↔1')-Cer(d18:1/18:0)(1−)]: CHEBI:88235; formula C59H107N2O21, charge -1; SMILES CCCCCCCCCCCCC/C=C/[C@@H](O)[C@H](CO[C@@H]1O[C@H](CO)[C@@H](O[C@@H]2O[C@H](CO)[C@H](O)[C@H](O[C@]3(C(=O)[O-])C[C@H](O)[C@@H](NC(C)=O)[C@H]([C@H](O)[C@H](O)CO)O3)[C@H]2O)[C@H](O)[C@H]1O)NC(=O)CCCCCCCCCCCCCCCCC
- N-acetylneuraminate: CHEBI:35418; formula C11H18NO9, charge -1; SMILES CC(=O)N[C@H]1[C@H]([C@H](O)[C@H](O)CO)OC(O)(C(=O)[O-])C[C@@H]1O
Reaction SMILES (left to right): [H][C@@]1([C@H](O)[C@H](O)CO)O[C@@](O[C@H](CO)[C@@H](O)[C@]2([H])O[C@@](O[C@H]3[C@@H](O)[C@@H](CO)O[C@@H](O[C@H]4[C@H](O)[C@@H](O)[C@H](OC[C@H](NC(=O)CCCCCCCCCCCCCCCCC)[C@H](O)/C=C/CCCCCCCCCCCCC)O[C@@H]4CO)[C@@H]3O)(C(=O)[O-])C[C@H](O)[C@H]2NC(C)=O)(C(=O)[O-])C[C@H](O)[C@H]1NC(C)=O.[H]O[H]>>[H][C@@]1([C@H](O)[C@H](O)CO)O[C@@](O[C@H]2[C@@H](O)[C@@H](CO)O[C@@H](O[C@H]3[C@H](O)[C@@H](O)[C@H](OC[C@H](NC(=O)CCCCCCCCCCCCCCCCC)[C@H](O)/C=C/CCCCCCCCCCCCC)O[C@@H]3CO)[C@@H]2O)(C(=O)[O-])C[C@H](O)[C@H]1NC(C)=O.[H][C@@]1([C@H](O)[C@H](O)CO)OC(O)(C(=O)[O-])C[C@H](O)[C@H]1NC(C)=O
Status: approved, chemically balanced.
Specific form of: a ganglioside GD3 (d18:1(4E)) + H2O = a ganglioside GM3 (d18:1(4E)) + N-acetylneuraminate (RHEA:48124)

Literature: PMID:12530538
